hanpo-GEM: Sesquiterpenoid and triterpenoid biosynthesis
Organism: Ogataea polymorpha
3 reactions and 2 genes.

1. squalene epoxidase (NAD), EC 1.14.14.17
   H+ + NADH + oxygen + squalene -> (S)-2,3-epoxysqualene + H2O + NAD  (endoplasmic reticulum)
   Genes: Hanpo2_17351
   Evidence: PMID 10622712

2. squalene epoxidase (NADP), EC 1.14.14.17
   H+ + NADPH + oxygen + squalene -> (S)-2,3-epoxysqualene + H2O + NADP(+)  (endoplasmic reticulum)
   Genes: Hanpo2_17351
   Evidence: PMID 10622712
   KEGG R02874

3. squalene synthase, EC 2.5.1.21
   2 farnesyl diphosphate + H+ + NADPH -> 2 diphosphate + NADP(+) + squalene  (cytoplasm)
   Genes: Hanpo2_17472
   KEGG R06223

Genes: Hanpo2_17351, Hanpo2_17472